Organism: Rhodopseudomonas palustris (strain HaA2)

Sub-pathway: (S)-dihydroorotate from bicarbonate
Step 2 of 3: Aspartate carbamoyltransferase catalytic subunit, gene pyrB (RPB_2424), UniProt Q2IXD1, EC 2.1.3.2
  carbamoyl phosphate + L-aspartate = N-carbamoyl-L-aspartate + phosphate + H(+) [RHEA:20013]
  Function: Catalyzes the condensation of carbamoyl phosphate and aspartate to form carbamoyl aspartate and inorganic phosphate, the committed step in the de novo pyrimidine nucleotide biosynthesis pathway.
  Evidence for the pathway: by sequence model

Sub-pathway: orotate from (S)-dihydroorotate (quinone route)
Step 1 of 1: Dihydroorotate dehydrogenase (quinone), gene pyrD (RPB_4622), UniProt Q2IR55, EC 1.3.5.2
  (S)-dihydroorotate + a quinone = orotate + a quinol [RHEA:30187]
  Cofactors: FMN
  Location: Cell membrane; Peripheral membrane protein
  Evidence for the pathway: by sequence model

Sub-pathway: UMP from orotate
Step 1 of 2: Orotate phosphoribosyltransferase, gene pyrE (RPB_0847), UniProt Q2J1V2, EC 2.4.2.10
  orotidine 5'-phosphate + diphosphate = orotate + 5-phospho-alpha-D-ribose 1-diphosphate [RHEA:10380]
  Cofactors: Mg(2+)
  Evidence for the pathway: by sequence model
Step 2 of 2: Orotidine 5'-phosphate decarboxylase, gene pyrF (RPB_0433), UniProt Q2J316, EC 4.1.1.23
  orotidine 5'-phosphate + H(+) = UMP + CO2 [RHEA:11596]
  Function: Catalyzes the decarboxylation of orotidine 5'-monophosphate (OMP) to uridine 5'-monophosphate (UMP).
  Evidence for the pathway: by sequence model

Pathway: UMP biosynthesis via de novo pathway (pyrimidine metabolism) in Rhodopseudomonas palustris (strain HaA2).
